Organism: Homo sapiens

Subunits
Double-strand-break repair protein rad21 homolog (RAD21, UniProt O60216). Cleavable component of the cohesin complex, involved in chromosome cohesion during cell cycle, in DNA repair, and in apoptosis. The cohesin complex is required for the cohesion of sister chromatids after DNA replication. The cohesin complex apparently forms a large proteinaceous ring within which sister chromatids can be trapped. At metaphase-anaphase transition, this protein is cleaved by separase/ESPL1 and dissociates from chromatin, allowing sister chromatids to segregate. The cohesin complex may also play a role in spindle pole assembly during mitosis. Also plays a role in apoptosis, via its cleavage by caspase-3/CASP3 or caspase-7/CASP7 during early steps of apoptosis: the C-terminal 64 kDa cleavage product may act as a nuclear signal to initiate cytoplasmic events involved in the apoptotic pathway.
Structural maintenance of chromosomes protein 1A (SMC1A, UniProt Q14683). Involved in chromosome cohesion during cell cycle and in DNA repair. Central component of cohesin complex. The cohesin complex is required for the cohesion of sister chromatids after DNA replication. The cohesin complex apparently forms a large proteinaceous ring within which sister chromatids can be trapped. At anaphase, the complex is cleaved and dissociates from chromatin, allowing sister chromatids to segregate. The cohesin complex may also play a role in spindle pole assembly during mitosis. Involved in DNA repair via its interaction with BRCA1 and its related phosphorylation by ATM, or via its phosphorylation by ATR. Works as a downstream effector both in the ATM/NBS1 branch and in the ATR/MSH2 branch of S-phase checkpoint.
Structural maintenance of chromosomes protein 3 (SMC3, UniProt Q9UQE7). Central component of cohesin, a complex required for chromosome cohesion during the cell cycle. The cohesin complex may form a large proteinaceous ring within which sister chromatids can be trapped. At anaphase, the complex is cleaved and dissociates from chromatin, allowing sister chromatids to segregate. Cohesion is coupled to DNA replication and is involved in DNA repair. The cohesin complex plays also an important role in spindle pole assembly during mitosis and in chromosomes movement.
Cohesin subunit SA-2 (STAG2, UniProt Q8N3U4). Component of cohesin complex, a complex required for the cohesion of sister chromatids after DNA replication. The cohesin complex apparently forms a large proteinaceous ring within which sister chromatids can be trapped. At anaphase, the complex is cleaved and dissociates from chromatin, allowing sister chromatids to segregate. The cohesin complex may also play a role in spindle pole assembly during mitosis.

Enzyme or complex: Mitotic 14S cohesin 2 complex